Compound: Thrombin
KEGG compound C00752
Also called: Coagulation factor IIa

Properties
  Sequence: (A chain) TFGSGEADCG LRPLFEKKSL EDKTERELLE SYIDGR (B chain) VEGSDAEIG MSPWQVMLFR KSPQELLCGA SLISDRWVLT AAHCLLYPPW DKNFTENDLL VRIGKHSRTR YERNIEKISM LEKIYIHPRY NWRENLDRDI ALMKLKKPVA FSDYIHPVCL PDRETAASLL QAGYKGRVTG WGNLKETWTA NVGKGQPSVL QVVNLPIVER PVCKDSTRIR ITDNMFCAGY KPDEGKRGDA CEGDSGGPFV MKSPFNNRWY QMGIVSWGEG CDRDGKYGFY THVFRLKKWI QKVIDQFGE (Disulfide bridge: A9-B119)
  Type: Peptide
  Organism: Homo sapiens

Pathways
  Complement and coagulation cascades (map04610)

Networks
  SARS coronavirus 2 (SARS-CoV-2) (nt06171)
  Coagulation cascade (nt06514)

Comment
  active form [EC:3.4.21.5] of prothrombin
  Same as: D00090

Cross-references
  CAS: 9002-04-4
  PubChem: 4014
  ChEBI: 9574
  J-GLOBAL: J247.643F
